A compound

## Properties
* Formula: C18H29N3O13R2

## Reactions
* this compound + H2O <=> beta-D-Galactosyl-(1->3)-N-acetyl-D-galactosamine + [Protein]-L-serine (R04527, EC 3.2.1.97)

## Pathways
* Mucin type O-glycan biosynthesis (map00512)
* Metabolic pathways (map01100)

Name of this compound: Peptide beta-D-galactosyl-(1->3)-N-acetyl-alpha-D-galactosaminyl-L-serine
KEGG compound C04776
Also called: T antigen

## Comment
* Generic compound in reaction hierarchy
* Same as: G00024

## Cross-references
* PubChem: 7340
* ChEBI: 16981
* NIKKAJI: J816.207G
